Reaction: GDP-L-fucose + G00085 <=> GDP + G00086
KEGG reaction R06224

Equation
GDP-L-fucose + G00085 <=> GDP + G00086

Pathways
* Glycosphingolipid biosynthesis - lacto and neolacto series (map00601)

Enzymes
* 4-galactosyl-N-acetylglucosaminide 3-alpha-L-fucosyltransferase (EC 2.4.1.152)
* 3-galactosyl-N-acetylglucosaminide 4-alpha-L-fucosyltransferase (EC 2.4.1.65)
* (EC 2.4.1.-)

Orthologs
* galactoside 3(4)-fucosyltransferase 3 (FUT3, K00716): human FUT3
* 4-galactosyl-N-acetylglucosaminide 3-alpha-L-fucosyltransferase (FUT9, K03663): human FUT9
* galactoside alpha-1,3-fucosyltransferase 4 (FUT4, K07632): human FUT4
* galactoside alpha-1,3-fucosyltransferase 5 (FUT5, K07633): human FUT5
* galactoside alpha-1,3-fucosyltransferase 6 (FUT6, K07634): human FUT6
